CRD1 (Cardiolipin synthase (CMP-forming), Q07560), Saccharomyces cerevisiae S288c
============================================================

Lipid metabolism enzyme curated in SwissLipids (SLP:000000062). Curated reactions: 1.

1. a CDP-diacylglycerol + 1,2-diacyl-sn-glycero-3-phospho-(1'-sn-glycerol) => a cardiolipin + H+ + CMP(2-) (RHEA:32932)